Organism: Sinorhizobium medicae (strain WSM419) (Ensifer medicae)

Member: Anhydro-N-acetylmuramic acid kinase, gene anmK (Smed_1472), UniProt A6U9I7, EC 2.7.1.170
  1,6-anhydro-N-acetyl-beta-muramate + ATP + H2O = N-acetyl-D-muramate 6-phosphate + ADP + H(+) [RHEA:24952]
  Evidence for the pathway: by sequence model

Pathway: peptidoglycan recycling (cell wall biogenesis) in Sinorhizobium medicae (strain WSM419) (Ensifer medicae).
